MNXR131768: cyclohexanone monooxygenase

Reaction: NADH + H(+) + O2 + cyclohexanone = hexano-6-lactone + NAD(+) + H2O
Mass and charge balanced.
Compounds:
- NADH (MNXM10; chebi:57945), C21H27N7O14P2, charge -2, SMILES NC(=O)C1=CN([C@@H]2O[C@H](COP(=O)([O-])OP(=O)([O-])OC[C@H]3O[C@@H](N4C=NC5=C4N=CN=C5N)[C@H](O)[C@@H]3O)[C@@H](O)[C@H]2O)C=CC1
- H(+) (MNXM1; mnx:PROTON), H, charge 1, SMILES [H+]
- O2 (MNXM735438; chebi:15379), O2, charge 0, SMILES O=O
- cyclohexanone (MNXM835; chebi:17854), C6H10O, charge 0, SMILES O=C1CCCCC1
- hexano-6-lactone (MNXM2682; chebi:17915), C6H10O2, charge 0, SMILES O=C1CCCCCO1
- NAD(+) (MNXM8; chebi:57540), C21H26N7O14P2, charge -1, SMILES NC(=O)C1=CC=C[N+]([C@@H]2O[C@H](COP(=O)([O-])OP(=O)([O-])OC[C@H]3O[C@@H](N4C=NC5=C4N=CN=C5N)[C@H](O)[C@@H]3O)[C@@H](O)[C@H]2O)=C1
- H2O (WATER; mnx:WATER), H2O, charge 0, SMILES [H]O[H]
EC numbers: 1.14.13.22 (cyclohexanone monooxygenase)

The same reaction in each source database:
- SABIO-RK 13122: NADH + H+ + O2 + Cyclohexanone = NAD+ + H2O + 6-Hexanolide
